MNXR194826: (S)-hydroxynitrile lyase

Reaction: cyanide (MNXM1107738) + 2-hexenal (MNXM1369479) + H(+) (MNXM1) = (2S,3E)-2-hydroxyhept-3-enenitrile (MNXM1133021)
Mass and charge balanced.
Compounds:
- cyanide (MNXM1107738; chebi:17514), CN, charge -1, SMILES [C-]#N
- 2-hexenal (MNXM1369479; chebi:19591), C6H10O, charge 0, SMILES CCCC=CC=O
- H(+) (MNXM1; mnx:PROTON), H, charge 1, SMILES [H+]
- (2S,3E)-2-hydroxyhept-3-enenitrile (MNXM1133021; chebi:197358), C7H11NO, charge 0, SMILES CCC/C=C/[C@H](O)C#N
EC numbers: 4.1.2.47 ((S)-hydroxynitrile lyase)

The same reaction in each source database:
- SABIO-RK 15366: Cyanide + trans-2-Hexenal = (E,2S)-2-Hydroxyhept-3-enenitrile
